Relations of Homo sapiens FIG4 in Comparative Toxicogenomics Database, through Pathway Commons
Gene-to-gene relations here were derived automatically, often by joining two papers through a shared chemical. They need not mean that one gene acts on the other.

FIG4 has its expression controlled by NOG [PMID 27188386].
FIG4 is affected by Arsenic [PMID 25304211]; Resveratrol [PMID 23557933]; Selenium [PMID 19244175]; Vitamin E [PMID 19244175]; aflatoxin B1 [PMID 22100608]; all-trans-retinoic acid [PMID 33167477]; antimycin A [PMID 33512557]; aristolochic acid A [PMID 33212167]; benzo[a]pyrene [PMID 20106945, 21632981]; bisphenol A [PMID 31601247]; butanal [PMID 26079696]; carbamazepine [PMID 25979313]; cisplatin [PMID 27392435]; copper(II) sulfate [PMID 19549813]; cyclosporin A [PMID 20106945]; deguelin [PMID 33512557]; dorsomorphin [PMID 27188386]; doxorubicin [PMID 29803840]; fulvestrant [PMID 31601247]; nickel atom [PMID 23195993]; quercetin [PMID 21632981]; rotenone [PMID 33512557]; sunitinib [PMID 31533062]; tebufenpyrad [PMID 33512557]; trichostatin A [PMID 26272509, 27188386].
FIG4 is affected by valproic acid [PMID 17292431, 21427059, 23179753, 25979313, 29154799].